Organism: Homo sapiens
Type: enzyme
EC: 6.1.1.2
Location: Mitochondrion matrix
General function: Involved in nucleotide binding
Domains: tRNA-synt_1b (PF00579)

Reactions
Adenosine triphosphate + L-Tryptophan + tRNA(Trp) = Adenosine monophosphate + Pyrophosphate + L-tryptophyl-tRNA(Trp) (experimental data)
Adenosine triphosphate + L-Tryptophan + tRNA(Trp) = Adenosine monophosphate + Pyrophosphate + L-Tryptophanyl-tRNA(Trp) (experimental data; R03664)

Associated metabolites
L-Tryptophan (PMID 17114825, 17428498, 16639024, 16724112, 16636268); Adenosine monophosphate; Pyrophosphate; Adenosine triphosphate; Phosphate

Pathways
Aminoacyl-tRNA biosynthesis (map00970); Tryptophan metabolism (map00380)

Gene Ontology
Biological process: tRNA aminoacylation for protein translation; vasculogenesis; tryptophanyl-tRNA aminoacylation
Cellular component: mitochondrial matrix
Component: cell part; intracellular part; cytoplasm
Function: binding; nucleotide binding; catalytic activity; nucleoside binding; purine nucleoside binding; adenyl nucleotide binding; adenyl ribonucleotide binding; atp binding; ligase activity; ligase activity, forming carbon-oxygen bonds; ligase activity, forming aminoacyl-trna and related compounds; aminoacyl-trna ligase activity; tryptophan-trna ligase activity
Molecular function: ATP binding; tryptophan-tRNA ligase activity
Process: metabolic process; biosynthetic process; macromolecule metabolic process; cellular macromolecule metabolic process; rna metabolic process; ncrna metabolic process; trna metabolic process; trna aminoacylation; trna aminoacylation for protein translation; macromolecule biosynthetic process; cellular macromolecule biosynthetic process; translation; tryptophanyl-trna aminoacylation

References
PMID 14702039, PMID 15489334, PMID 16710414, PMID 10828066

Protein: Tryptophan--tRNA ligase, mitochondrial (gene WARS2, UniProt Q9UGM6, HMDBP00626, locus 1p12); also called (Mt)TrpRS, TrpRS, Tryptophan--tRNA ligase, Tryptophanyl-tRNA synthetase